QKI: pathway-derived functional interactions
Reactome functional interaction network. Organism: Homo sapiens.

QKI is acted on by [expression control] CEBPB, CTCF, EGR1, EP300, FOS, GABPA, GATA1, GATA2, HDAC2, JUN, MAX, MYC, REST, SMARCA4, SPI1, TAL1, YY1, ZBTB7A.